GW8510
Mus musculus, Comparative Toxicogenomics Database, MeSH C500810

GW8510 results in increased expression of mRNA:
- Apaf1, Bid, Ccnd1, Ccnd2, Ccng1, Cdkn1a, Cdkn2a, Cdkn2b, Ctsd, Ei24, Gtse1, Ins2, Mdm2, Pdx1, Zmat3 (PMID 22242153)

GW8510 results in increased expression of protein:
- Ccng1, Cdkn1a (PMID 22242153)

GW8510 results in decreased phosphorylation of protein:
- Mdm2 (PMID 22242153)

Interactions in context:
- 4-(4-fluorophenyl)-2-(4-hydroxyphenyl)-5-(4-pyridyl)imidazole inhibits the reaction [GW8510 results in increased expression of INS2 mRNA] (PMID 22242153)
- GW8510 promotes the reaction [[TRP53 protein binds to INS2 promoter] which results in increased expression of INS2 mRNA] (PMID 22242153, 22242153)
- pyrazolanthrone inhibits the reaction [GW8510 results in increased expression of INS2 mRNA] (PMID 22242153)
- QB 102 inhibits the reaction [TRP53 protein promotes the reaction [GW8510 results in increased expression of INS2 mRNA]] (PMID 22242153)
- TRP53 protein promotes the reaction [GW8510 results in increased expression of INS2 mRNA] (PMID 22242153)
- GW8510 results in increased phosphorylation of and results in increased acetylation of and results in increased activity of TRP53 protein (PMID 22242153)
